HEF3 (SGD:S000004959)
Organism: Saccharomyces cerevisiae S288C
Type: Gene Ontology causal activity model

Annotated activities:
- HEF3 has ATP hydrolysis activity [direct assay: PMID 9544245]
- HEF3 acts in translational elongation [genetic interaction: PMID 9544245]
- HEF3 has translation elongation factor activity [genetic interaction: PMID 9544245]
Other statements:
- HEF3 (located in cytosolic ribosome) [physical interaction: PMID 9544245]